Participants:
- (2E,7Z)-decadienoyl-CoA [(2E,7Z)-decadienoyl-CoA(4−)]: CHEBI:233853; formula C31H46N7O17P3S, charge -4; SMILES CC/C=C\CCC/C=C/C(=O)SCCNC(=O)CCNC(=O)[C@H](O)C(C)(C)COP(=O)([O-])OP(=O)([O-])OC[C@H]1O[C@@H](n2cnc3c(N)ncnc32)[C@H](O)[C@@H]1OP(=O)([O-])[O-]
- H2O [water]: CHEBI:15377; formula H2O, charge 0; SMILES O
- (3S)-hydroxy-(7Z)-decenoyl-CoA [(3S,7Z)-3-hydroxydecenoyl-CoA(4−)]: CHEBI:233854; formula C31H48N7O18P3S, charge -4; SMILES CC/C=C\CCC[C@H](O)CC(=O)SCCNC(=O)CCNC(=O)[C@H](O)C(C)(C)COP(=O)([O-])OP(=O)([O-])OC[C@H]1O[C@@H](n2cnc3c(N)ncnc32)[C@H](O)[C@@H]1OP(=O)([O-])[O-]
Reaction SMILES (left to right): CC/C=C\CCC/C=C/C(=O)SCCNC(=O)CCNC(=O)[C@H](O)C(C)(C)COP(=O)([O-])OP(=O)([O-])OC[C@H]1O[C@@H](N2C=NC3=C2N=CN=C3N)[C@H](O)[C@@H]1OP(=O)([O-])[O-].[H]O[H]>>CC/C=C\CCC[C@H](O)CC(=O)SCCNC(=O)CCNC(=O)[C@H](O)C(C)(C)COP(=O)([O-])OP(=O)([O-])OC[C@H]1O[C@@H](N2C=NC3=C2N=CN=C3N)[C@H](O)[C@@H]1OP(=O)([O-])[O-]
Status: preliminary, chemically balanced.

Enzymes curated in Swiss-Prot (4 proteins, 4 organisms):
- Homo sapiens (Human): HADHA, Trifunctional enzyme subunit alpha, mitochondrial (P40939; physiological direction left-to-right; curator inference; PMID:1550553, PMID:38372965, PMID:8135828, PMID:8163672)
- Mus musculus (Mouse): Hadha, Trifunctional enzyme subunit alpha, mitochondrial (Q8BMS1; physiological direction left-to-right; by similarity)
- Rattus norvegicus (Rat): Hadha, Trifunctional enzyme subunit alpha, mitochondrial (Q64428; physiological direction left-to-right; by similarity)
- Sus scrofa (Pig): HADHA, Trifunctional enzyme subunit alpha, mitochondrial (Q29554; physiological direction left-to-right; by similarity)

Literature: PMID:26474213

These participants make up RHEA:84663: (2E,7Z)-decadienoyl-CoA + H2O = (3S)-hydroxy-(7Z)-decenoyl-CoA
Gene Ontology function: GO:0018812 3-hydroxyacyl-CoA dehydratase activity
Comment: Inferred from experimental evidence in parent RHEA:71647.
Specific form of: a medium-chain (3S)-3-hydroxyacyl-CoA = a medium-chain (2E)-enoyl-CoA + H2O (RHEA:71647)
